Tnfrsf10b (MGI:MGI:1341090)
Organism: Mus musculus
Type: Gene Ontology causal activity model

Annotated activities:
- Tnfrsf10b has TRAIL binding [automatically integrated combinatorial: PMID 12819136]
- Tnfrsf10b has cysteine-type endopeptidase activator activity involved in apoptotic process [automatically integrated combinatorial: PMID 12819136]
- Tnfrsf10b acts causally upstream of or within regulation of apoptotic process [automatically integrated combinatorial: PMID 12819136]
- Tnfrsf10b acts causally upstream of or within apoptotic process [automatically integrated combinatorial: PMID 12819136]